Pathway: tetrahydrofolate interconversion
Organism: Koribacter versatilis (strain Ellin345)

Class: One-carbon metabolism

Member: Bifunctional protein FolD, gene folD (Acid345_4424), UniProt Q1II76, EC 1.5.1.5, 3.5.4.9
  (6R)-5,10-methylene-5,6,7,8-tetrahydrofolate + NADP(+) = (6R)-5,10-methenyltetrahydrofolate + NADPH [RHEA:22812]
  (6R)-5,10-methenyltetrahydrofolate + H2O = (6R)-10-formyltetrahydrofolate + H(+) [RHEA:23700]
  Function: Catalyzes the oxidation of 5,10-methylenetetrahydrofolate to 5,10-methenyltetrahydrofolate and then the hydrolysis of 5,10-methenyltetrahydrofolate to 10-formyltetrahydrofolate.
  Evidence for the pathway: by sequence model
Member: Serine hydroxymethyltransferase, gene glyA (Acid345_1264), UniProt Q1IS84, EC 2.1.2.1
  (6R)-5,10-methylene-5,6,7,8-tetrahydrofolate + glycine + H2O = (6S)-5,6,7,8-tetrahydrofolate + L-serine [RHEA:15481]
  Cofactors: pyridoxal 5'-phosphate
  Location: Cytoplasm
  Function: Catalyzes the reversible interconversion of serine and glycine with tetrahydrofolate (THF) serving as the one-carbon carrier. This reaction serves as the major source of one-carbon groups required for the biosynthesis of purines, thymidylate, methionine, and other important biomolecules. Also exhibits THF-independent aldolase activity toward beta-hydroxyamino acids, producing glycine and aldehydes, via a retro-aldol mechanism.
  Evidence for the pathway: by sequence model
